# TGFBR1
Type: protein
Organism: Homo sapiens
Identifier: P36897
Protein name: TGF-beta receptor type-1

Targets:
TGFBR1 up-regulates ERK1/2 (protein family) (indirect). PMID 26194464
TGFBR1 up-regulates the activity of RAC1. PMID 19726546
TGFBR1 up-regulates the activity of RHOA. PMID 19726546
TGFBR1 up-regulates PI3K (complex) by binding. PMID 9435577
TGFBR1 up-regulates PIK3R1 by binding. PMID 9435577
TGFBR1 up-regulates PIK3R2 by binding. PMID 9435577
TGFBR1 up-regulates the activity of TRAF6 by binding. PMID 18758450, PMID 18922473
TGFBR1 up-regulates the activity of VPS39 by binding. PMID 12941698
TGFBR1 up-regulates the activity of ZFYVE9 by binding. PMID 9865696
TGFBR1 up-regulates the activity of ACVR1 by phosphorylation. PMID 29376829
TGFBR1 up-regulates SHC1 by phosphorylation. PMID 17673906
TGFBR1 up-regulates the activity of SMAD2 by phosphorylation at Ser467, Ser465. PMID 9346908, PMID 10973958
TGFBR1 up-regulates the activity of SMAD3 by phosphorylation at Ser423, Ser425. PMID 19458083, PMID 19701891
TGFBR1 up-regulates SPTBN1 by phosphorylation. PMID 12543979
TGFBR1 down-regulates EEF1A1 by phosphorylation at Ser300. PMID 20832312
TGFBR1 acts, with unknown effect, on TP63 by phosphorylation at Ser68, Ser160. PMID 23166821
TGFBR1 increases the expression of SERPINE1 by transcriptional regulation (indirect). PMID 28520219